Thapsigargin
Danio rerio, Comparative Toxicogenomics Database, MeSH D019284

Thapsigargin results in increased expression of mRNA:
- hspb11 (PMID 22205996)

Effects on cell and tissue processes:
- Thapsigargin results in decreased leukocyte migration, in Embryo, Nonmammalian (PMID 23539630)
- Thapsigargin results in increased negative regulation of heart rate, in Embryo, Nonmammalian (PMID 37418940)
